Organism: Homo sapiens

Regulation collected from pathway and interaction resources:
Signalling regulators without a cited paper, each acts on [this complex]: DHH, IHH, SHH [CellPhoneDB]

Intercellular roles and location: adhesion, cell adhesion, cell surface, extracellular, plasma membrane, plasma membrane transmembrane, receptor, transmembrane

Target: BOC+PTCH1
Identifier: complex of Q13635_Q9BWV1